Pathway figure: Therapeutic approaches to modulating Notch signaling: Current challenges and future prospects
Paper: Therapeutic approaches to modulating Notch signaling: Current challenges and future prospects. Casper Groth, et al. Semin Cell Dev Biol. ;23(4):465-472. PMC3372654, Figure 1
Possible Homo sapiens genes, matched automatically to the figure's text: NOTCH3, NOTCH2, NOTCH4, CSHL1, NOTCH1, SGCG

Caption: Notch receptors at the surface of the signal-receiving cell bind ligands presented by the signal-sending cell, resulting in structural changes in Notch that trigger its sequential cleavages by ADAM and γ-secretase proteases. Notch proteolysis leads to the release and nuclear translocation of the Notch intracellular domain (NICD), which directly regulates target gene transcription. Therapeutic strategies to modulate Notch pathway function include chemical and immunological targeting of Notch, its ligands, the ADAM and γ-secretase proteases, and the downstream transcriptional factor Mastermind, as indicated.
